Reaction: D-fructose 1-phosphate D-glyceraldehyde-3-phosphate-lyase
KEGG reaction R02568

Equation
D-Fructose 1-phosphate <=> Glycerone phosphate + D-Glyceraldehyde

Compounds
- Glycerone phosphate (C00111, C3H7O6P)
- D-Glyceraldehyde (C00577, C3H6O3)
- D-Fructose 1-phosphate (C01094, C6H13O9P)

Substrate-product pairs
- Glycerone phosphate / D-Fructose 1-phosphate (RC00438)
- D-Glyceraldehyde / D-Fructose 1-phosphate (RC00439)

Pathways
- Fructose and mannose metabolism (map00051)
- Metabolic pathways (map01100)
- Microbial metabolism in diverse environments (map01120)

Enzymes
- fructose-bisphosphate aldolase (EC 4.1.2.13)

Orthologs
- fructose 1,6-bisphosphate aldolase/phosphatase (fbp, K01622)
- fructose-bisphosphate aldolase, class I (ALDO, K01623): human ALDOA, ALDOB, ALDOC; Arabidopsis PDE345, FBA1, FBA6, FBA8, FBA7, FBA5, FBA2, FBA4
- fructose-bisphosphate aldolase, class II (FBA, fbaA, K01624): budding yeast FBA1; E. coli fbaA
- fructose-bisphosphate aldolase, class I (fbaB, K11645): E. coli fbaB
- fructose-bisphosphate aldolase / 6-deoxy-5-ketofructose 1-phosphate synthase (K16305)
- fructose-bisphosphate aldolase / 2-amino-3,7-dideoxy-D-threo-hept-6-ulosonate synthase (K16306)

Cross-references
- RHEA: 30854
